Organism: Arabidopsis thaliana
Source: AraCyc 15.0

Steps:
1. L-methionine + a 2-oxo carboxylate => 4-(methylthio)-2-oxobutanoate + a proteinogenic amino acid (EC 2.6.1.88)
   enzyme: AT3G19710.1, encoded by AT3G19710.1; evidence: computational
   enzyme: methionine-oxo-acid transaminase, encoded by AT3G19710.1; Km L-methionine 930 µM, 4-(methylthio)-2-oxobutanoate 45 µM; evidence: experimental, PMID 17056707. Note: The highest enzyme activity was shown towards methionine, followed by homomethionine and leucine. No activities could be detected with isoleucine or valine.
   enzyme: methionine-oxo-acid transaminase, encoded by AT1G50090.1, AT1G50110.1; evidence: computational
   enzyme: branched-chain amino acid aminotransferase, encoded by Atbcat-3 (AT3G49680.1); located in chloroplast
2. 4-(methylthio)-2-oxobutanoate + acetyl-CoA + H2O => H+ + 2-(2'-methylthio)ethylmalate + coenzyme A (EC 2.3.3.c)
   enzyme: methylthioalkylmalate synthase, encoded by MAM3 (AT5G23020.1); located in chloroplast; evidence: experimental, PMID 17369439. Note: The cDNA encoding methylthioalkylmalate synthase (MAM3) has been identified and partially characterized in Arabidopsis thaliana. MAM3, also known as MAM-L catalyzes the condensation of acetyl-CoA with a series of ?-methylthio-2-oxoalkanoic acids which are involved in the biosynthesis of the C3 to C8 aliphatic glucosinolates know to occur in Arabidopsis. This molecular function was confirmed by recombinant expression and characterization of the enzyme in E. coli and complementation of MAM3 deficient mutants of Arabidopsis that lack the range of long chain C6 to C8 glucosinolates. The enzyme in general expressed broad substrate specificity towards substrates such as pyruvate and 2-oxoisovalerate converting them to citramalate and 2-isopropylmalate, respectively. However, it has been demonstrated that this does not represent an in vivo activity of the enzyme. MAM3 has been shown to be localized in chloroplasts [PMID 17369439].
   enzyme: methylthioalkylmalate synthase, encoded by MAM1 (AT5G23010.1); activated by ADP, ATP, L-dithiothreitol; inhibited by iodoacetamide; located in chloroplast; evidence: experimental, PMID 14740211, 11706188. Note: The MAM1 gene in Arabidopsis ecotype Columbia encodes a methylthioalkylmalate synthase which is able to condense 2-oxo-4-methylthiobutanoic acid with acetyle-CoA to form 2-(2'-methylthio)ethylmalic acid, when expressed in E.Coli. The corresponding MAM1 allele in ecotype Landsberg is however not able to catalyze the same reaction. The condensation reaction must be catalyzed by a different gene in Landsberg.  The MAM1-encoded methylthioalkylmalate synthase catalyzes the condensation reactions of only the first two rounds of methionine chain elongation in the biosynthesis of methionine-derived glucosinolates. The enzyme requires a divalent metal ion and ATP (or ADP) for activity.  The optimum pH is 8.5. The enzyme requires a divalent metal ion, such as Mn++, for activity.
   enzyme: methylthioalkylmalate synthase, encoded by MAM2; evidence: author statement, PMID 14506289
   enzyme: methylthioalkylmalate synthase, encoded by MAM3 (AT5G23020.1); activated by Mn2+; inhibited by EDTA; Km acetyl-CoA 2300 µM, 4-(methylthio)-2-oxobutanoate 932 µM; located in chloroplast; evidence: experimental, PMID 17369439. Note: The cDNA encoding methylthioalkylmalate synthase (MAM3) has been identified and partially characterized in Arabidopsis thaliana. MAM3, also known as MAM-L catalyzes the condensation of acetyl-CoA with a series of ω-methylthio-2-oxoalkanoic acids which are involved in the biosynthesis of the C3 to C8 aliphatic glucosinolates know to occur in Arabidopsis. This molecular function was confirmed by recombinant expression and characterization of the enzyme in E. coli and complementation of MAM3 deficient mutants of Arabidopsis that lack the range of long chain C6 to C8 glucosinolates. The enzyme in general expressed broad substrate specificity towards substrates such as pyruvate and 2-oxoisovalerate converting them to citramalate and 2-isopropylmalate, respectively. However, it has been demonstrated that this does not represent an in vivo activity of the enzyme. MAM3 has been shown to be localized in chloroplasts [PMID 17369439].
   enzyme: 2-(2'-methylthio)ethylmalate synthase, encoded by AT5G23010.2; evidence: computational
3. 2-(2'-methylthio)ethylmalate <=> 2-(2'-methylthio)ethylmaleate + H2O
   no enzyme is linked to this step in the database
4. 2-(2'-methylthio)ethylmaleate + H2O <=> 3-(2'-methylthio)ethylmalate
   no enzyme is linked to this step in the database
5. 3-(2'-methylthio)ethylmalate + NAD+ => 2-[2-(methylthio)ethyl]-3-oxobutanedioate + NADH + H+ (EC 1.1.1)
   no enzyme is linked to this step in the database
6. 2-[2-(methylthio)ethyl]-3-oxobutanedioate + H+ => 5-(methylthio)-2-oxopentanoate + CO2 (spontaneous)
7. 5-(methylthio)-2-oxopentanoate + a proteinogenic amino acid <=> L-homomethionine + a 2-oxo carboxylate (EC 2.6.1)
   enzyme: 2-oxo-5-methylthiopentanoate aminotransferase, encoded by Atbcat-3 (AT3G49680.1); located in chloroplast; evidence: experimental, PMID 18162591

Genes (7): BCAT4, BCAT7, AT1G50110, BCAT3, IMS2, MAM1, MAM2

Pathway name: L-homomethionine biosynthesis

Identifier: PWY-1186
Synonyms: L-methionine chain elongation pathway; methionine chain elongation pathway
Pathway class: Other Amino Acid Biosynthesis
Linked pathways: L-homomethionine -> aliphatic glucosinolate biosynthesis, side chain elongation cycle -> glucosinolate biosynthesis from homomethionine
Evidence: experimental
References: PMID 11706188, 12049923, 17056707

Summary:
Homomethionine is a non-protein amino acid. Homomethionine is synthesized from methionine via chain elongation. Transamination of methionine first forms a 2-oxo acid. The 2-oxo acid is then extended by one methyl group by a condensation reaction, an isomerization reaction, and a oxidative decarboxylation reaction. The newly formed 2-oxo acid can be transaminated to homomethionine or undergo further cycles of condensation, isomerization and oxidative decarboxylation to form di, tri, tetra, penta, and hexahomomethionines. Mono, di, tri, tetra, penta, and hexahomomethionines are precursors for aliphatic glucosinolates biosynthesis in Arabidopsis. 

The cytosolic recycled methionine (S-adenosyl-L-methionine cycle II), not the plastid-located de novo synthesized methionine, is believed to be the substrate for methionine chain elongation and glucosinolate biosynthesis [PMID 17056707]. First, the first enzyme in the chain elongation pathway, methionine-oxo-acid transaminase (AT-BCAT4), is cytosolic. Second, the gene expressions of AT-BCAT4 and the two cytosolic methionine synthase, involved in the SAM cycle, are strongly co-regulated.
